MNXR129784: reaction in the MetaNetX namespace

Reaction: H(+) + glycidol + chloride = 3-chloropropane-1,2-diol
Mass and charge balanced.
EC numbers: 3.8.1

The same reaction in each source database:
- SABIO-RK 10509: 1-Chloro-2,3-propandiol = HCl + Glycidol
